Organism: Lactobacillus helveticus DPC 4571
Source: RegPrecise 3
Regulator type: RNA regulatory element
Size: 6 genes in 3 operons
Method: comparative genomics reconstruction; positions are relative to the first gene's start codon

Regulated operons:
- mmuM. Element: TGAAAAATTTGAAAA... at -194 (score 76.1). Genes: mmuM (lhv_1172): Homocysteine S-methyltransferase (EC 2.1.1.10).
- rhc-metE. Element: GAAAAGCTCTGAAGA... at -373 (score 67.2). Genes: rhc (lhv_1913): S-ribosylhomocysteine lyase (EC 4.4.1.21) / Autoinducer-2 production protein LuxS; metE (lhv_1914): 5-methyltetrahydropteroyltriglutamate--homocysteine methyltransferase (EC 2.1.1.14).
- metQ-metN-metP. Element: CAAACATCTTGAAGA... at -287 (score 90.5). Genes: metQ (lhv_0960): Methionine ABC transporter substrate-binding protein; metN (lhv_0961): Methionine ABC transporter ATP-binding protein; metP (lhv_0962): Methionine ABC transporter permease protein.

Regulon: T-box(Met) regulon
Biological process: Amino acid metabolism
Effector: Met-tRNA
Regulator family: RF00230
Regulog: T-box(Met) - Lactobacillaceae
